Amino acid synthesis in I
Ixodes scapularis Tick Cells Control Anaplasma phagocytophilum Infection by Increasing the Synthesis of Phosphoenolpyruvate from Tyrosine. Alejandro Cabezas-Cruz, et al. Front Cell Infect Microbiol. 2017;7:375. PMC5562928, F1

Model of amino acid synthesis in I. scapularis. The main enzymes involved in tyrosine, cysteine, serine, glycine, methionine, alanine, glycine, glutamate, glutamine, asparagine, aspartate and proline synthesis that were identified in the genome of I. scapularis (Table ) are shown. The interplay between amino acid and glucose metabolism (i.e., glycolysis and TCA cycle) intermediates is also shown. The names of the enzymes were abbreviated as follow: phenylalanine hydroxylase (PAH), dihydropteridine reductase (DHPR), glutamate synthase (GLUS), asparagine synthetase (AsnRS), asparaginase (ASPG), glutamine synthetase (GS), aspartate aminotransferase (AST), glutamate dehydrogenase (GDH), pyrroline-5-carboxylate reductase (PYCR1), delta-1-pyrroline-5-carboxylate synthetase (P5CS), ornithine aminotransferase (OAT), alanine transaminase (ALT), alanine-glyoxylate aminotransferase 2 (AGXT2), methionine adenosyltransferase (MAT), methionine synthase (MS), Adenosylhomocysteinase (AHCY), phosphoserine phosphatase (PSP), serine hydroxymethyltransferase (SHMT), cystathionine beta-synthase (CBS), cystathionase (Cystationine gamma lyase) (CTH), phosphoserine aminotransferase (PSAT1) and 3-phosphoglycerate dehydrogenase (PHGDH). The metabolic intermediates were abbreviated as follow: oxaloacetate (OAA), 3-phosphoglycerate (3-PGA), 3-phosphohydroxypyruvate (3-P(OH)Pyr), 3-phosphoserine (3-Pser), inorganic phosphate (Pi), adenosine triphosphate (ATP) and S-adenosylmethionine (AdoMet). The dashed line represents the VOMIT pathway (where V stands for valine, O for odd-chain fatty acids, M for methionine, I for isoleucine, and T for threonine) that transforms α-ketobutyrate in the TCA cycle intermediate succinyl-CoA. The VOMIT pathway involves three enzymes (propionyl-CoA carboxylase beta chain, methylmalonyl-CoA epimerase and methylmalonyl-CoA mutase) no displayed in the figure (Table ). Glutamate γ-semialdehyde is the open-chain tautomer of Δ1-pyrroline-5-carboxylate. The circular arrow symbol represents the nonenzymatic and reversible interconversion of Δ1-pyrroline-5-carboxylate to glutamate γ-semialdehyde.

Text mining of the figure suggests these Homo sapiens genes: PAH, CTH, CBS, PHGDH, PSAT1, AHCY, HLA-DRB1, ASPG, AGXT2, PYCR1, OAT
